Relations of Homo sapiens MYB in Comparative Toxicogenomics Database, through Pathway Commons
Gene-to-gene relations here were derived automatically, often by joining two papers through a shared chemical. They need not mean that one gene acts on the other.

MYB controls expression of TOP2A [PMID 18778717].
MYB has its expression controlled by ESR1 [PMID 2181374, 3281094, 3498214, 11034064, 12959972, 15276198 and 11 more]; ESR2 [PMID 18310284, 20404318]; NOG [PMID 27188386]; TGFB1 [PMID 30165855].
MYB is affected by 1,4-benzoquinone [PMID 15935814, 17614109, 18778717]; 1-chloro-2,4-dinitrobenzene [PMID 17374397]; 17beta-estradiol [PMID 15223131, 15289156, 16029874, 16474171, 19167446, 19619570 and 8 more]; 2,3,7,8-tetrachlorodibenzodioxine [PMID 16102516, 19619570, 24058054, 34747641]; 2-palmitoylglycerol [PMID 37199045]; 4,4'-sulfonyldiphenol [PMID 28591870]; 4-(ethoxymethylene)-2-phenyloxazol-5-one [PMID 17374397]; 5-fluorouracil [PMID 16557594]; 8-Br-cAMP [PMID 22079614]; Bisphenol B [PMID 28591870]; Copper [PMID 20971185]; Enterolactone [PMID 19167446]; Glyphosate [PMID 28711546, 31295307]; S-(1,2-dichlorovinyl)-L-cysteine [PMID 35811015]; Zinc deficiency [PMID 18356318]; afimoxifene [PMID 21233418]; aflatoxin B1 [PMID 22100608, 32234424]; all-trans-retinoic acid [PMID 11290610, 12875902, 15498508, 16604517, 17218384]; aristolochic acid A [PMID 33212167]; atrazine [PMID 18585445, 22378314]; benzene [PMID 21382456]; benzo[a]pyrene [PMID 27901495, 32234424]; benzophenanthridine [PMID 23117580]; bis(2-ethylhexyl) phthalate [PMID 31163220]; bisphenol A [PMID 15223131, 16029874, 16474171, 21826169, 28591870, 28711546 and 1 more].
MYB is affected by bisphenol F [PMID 28591870, 30951980]; calcitriol [PMID 12875902, 16002434, 21592394]; ciprofibrate [PMID 12649303]; clofibrate [PMID 12649303]; clomiphene [PMID 26865669]; cobalt dichloride [PMID 22941251]; coumestrol [PMID 18310284, 19167446]; dexamethasone [PMID 16144937]; diethylstilbestrol [PMID 15289156, 26865669]; dioxygen [PMID 26516004]; dorsomorphin [PMID 27188386]; entinostat [PMID 27188386]; estrogen [PMID 2181374, 3281094, 3498214, 11034064, 12959972, 15276198 and 11 more]; estrone [PMID 26865669]; eugenol [PMID 17374397]; fulvestrant [PMID 26865669, 31601247]; gemcitabine [PMID 17039268]; genistein [PMID 15289156, 16474171, 26865669]; geraniol [PMID 27683099]; gold molecular entity [PMID 34973136]; hexestrol [PMID 26865669]; hydrogen peroxide [PMID 20044591]; hydroquinone [PMID 22245671]; lipopolysaccharide [PMID 35811015]; medroxyprogesterone acetate [PMID 18497975].
MYB is affected by mestranol [PMID 26865669]; methotrexate [PMID 24449571]; methyl methanesulfonate [PMID 23649840, 26011545]; methylmercury chloride [PMID 23179753, 27188386]; phenylmercury acetate [PMID 26272509, 27188386]; polychlorobiphenyl [PMID 16474171]; progesterone [PMID 16966611, 18497975, 22238285, 23018184]; quercetin [PMID 14715546]; raloxifene hydrochloride [PMID 21185374, 26865669]; rigosertib [PMID 27150054]; rotenone [PMID 33512557]; silicon dioxide [PMID 23806026]; sodium arsenite [PMID 34032870]; succimer [PMID 26378955]; sulforaphane [PMID 31838189]; tamibarotene [PMID 15498508]; temozolomide [PMID 31758290]; testosterone [PMID 21592394]; thalidomide [PMID 16616857]; thapsigargin [PMID 22378314]; thifluzamide [PMID 33512557]; trichostatin A [PMID 15901671, 24935251]; troglitazone [PMID 12649303, 17569031]; tunicamycin [PMID 22378314]; valproic acid [PMID 15901671, 23179753, 25979313, 28001369].
MYB is affected by vorinostat [PMID 10597302, 27188386].
MYB is in a complex with TRAF6; UBE2I.